# Violacein biosynthesis, tryptophan => violacein
KEGG module M00808
Class: Pathway modules > Biosynthesis of other secondary metabolites > Biosynthesis of other bacterial compounds

Reaction steps:
1. L-Tryptophan => IPA imine. L-Tryptophan + Oxygen <=> IPA imine + Hydrogen peroxide (R11119, EC 1.4.3.-); catalysed by tryptophan oxidase VioA (vioA, K20086).
2. IPA imine => Protodeoxyviolaceinic acid. 2 IPA imine <=> Protodeoxyviolaceinic acid (R11131); catalysed by violacein biosynthesis protein VioB (vioB, K20087), violacein biosynthesis protein VioE (vioE, K20088).
3. Protodeoxyviolaceinic acid => Protoviolaceinic acid. Protodeoxyviolaceinic acid + NADPH + Oxygen + H+ <=> Protoviolaceinic acid + NADP+ + H2O (R11134, EC 1.14.13.217); catalysed by protodeoxyviolaceinate monooxygenase (vioD, K20089).
4. Protoviolaceinic acid => Violaceinic acid. Protoviolaceinic acid + Oxygen + NADPH + H+ <=> Violaceinic acid + NADP+ + H2O (R11135, EC 1.14.13.224); catalysed by violacein synthase (vioC, K20090).
5. Violaceinic acid => Violacein. Violaceinic acid + Oxygen <=> Violacein + CO2 + H2O (R11136).

Required orthologs, block by block:
1. tryptophan oxidase VioA (vioA, K20086)
2. complex of violacein biosynthesis protein VioB (vioB, K20087) + violacein biosynthesis protein VioE (vioE, K20088)
3. protodeoxyviolaceinate monooxygenase (vioD, K20089)
4. violacein synthase (vioC, K20090)

Logical definition:
K20086 K20087+K20088 K20089 K20090

Pathways:
Staurosporine biosynthesis (map00404)
Metabolic pathways (map01100)
Biosynthesis of secondary metabolites (map01110)

References:
Lee ME et al. Expression-level optimization of a multi-enzyme pathway in the absence of a high-throughput assay. Nucleic Acids Res 41:10668-78 (2013) doi:10.1093/nar/gkt809
